Pathway: LPS lipid A biosynthesis
Organism: Escherichia coli O1:K1 / APEC

Class: Bacterial outer membrane biogenesis

Member: Bifunctional protein GlmU, gene glmU (Ecok1_37080), UniProt A1AHR2, EC 2.7.7.23, 2.3.1.157
  alpha-D-glucosamine 1-phosphate + acetyl-CoA = N-acetyl-alpha-D-glucosamine 1-phosphate + CoA + H(+) [RHEA:13725]
  N-acetyl-alpha-D-glucosamine 1-phosphate + UTP + H(+) = UDP-N-acetyl-alpha-D-glucosamine + diphosphate [RHEA:13509]
  Cofactors: Mg(2+)
  Location: Cytoplasm
  Function: Catalyzes the last two sequential reactions in the de novo biosynthetic pathway for UDP-N-acetylglucosamine (UDP-GlcNAc). The C-terminal domain catalyzes the transfer of acetyl group from acetyl coenzyme A to glucosamine-1-phosphate (GlcN-1-P) to produce N-acetylglucosamine-1-phosphate (GlcNAc-1-P), which is converted into UDP-GlcNAc by the transfer of uridine 5-monophosphate (from uridine 5-triphosphate), a reaction catalyzed by the N-terminal domain.
  Evidence for the pathway: by sequence model
